Heatr9 (MGI:MGI:3650286)
Organism: Mus musculus
Type: Gene Ontology causal activity model

Annotated activities:
- Heatr9 acts causally upstream of or within hematopoietic progenitor cell differentiation [genetic interaction: PMID 24029230]
Other statements:
- Heatr9 has no recorded location [no data found: GO_REF:0000015]